Equation: ATP + H2O = ADP + phosphate + H(+)
Participants:
- ATP [ATP(4−)]: CHEBI:30616; formula C10H12N5O13P3, charge -4; SMILES Nc1ncnc2c1ncn2[C@@H]1O[C@H](COP(=O)([O-])OP(=O)([O-])OP(=O)([O-])[O-])[C@@H](O)[C@H]1O
- H2O [water]: CHEBI:15377; formula H2O, charge 0; SMILES O
- ADP [ADP(3−)]: CHEBI:456216; formula C10H12N5O10P2, charge -3; SMILES Nc1ncnc2c1ncn2[C@@H]1O[C@H](COP(=O)([O-])OP(=O)([O-])[O-])[C@@H](O)[C@H]1O
- phosphate [hydrogenphosphate]: CHEBI:43474; formula HO4P, charge -2; SMILES O=P([O-])([O-])O
- H(+) [hydron]: CHEBI:15378; formula H, charge 1; SMILES [H+]
Reaction SMILES (left to right): NC1=NC=NC2=C1N=CN2[C@@H]1O[C@H](COP(=O)([O-])OP(=O)([O-])OP(=O)([O-])[O-])[C@@H](O)[C@H]1O.[H]O[H]>>NC1=NC=NC2=C1N=CN2[C@@H]1O[C@H](COP(=O)([O-])OP(=O)([O-])[O-])[C@@H](O)[C@H]1O.O=P([O-])([O-])O.[H+]
Status: approved, chemically balanced.
Specific form of: a ribonucleoside 5'-triphosphate + H2O = a ribonucleoside 5'-diphosphate + phosphate + H(+) (RHEA:23680)

- Fervidobacterium nodosum (strain ATCC 35602 / DSM 5306 / Rt17-B1): ruvB (A7HJD6; by sequence model)
- Fibrobacter succinogenes (strain ATCC 19169 / S85): rho (C9RLJ9; by sequence model)
- Flavobacterium johnsoniae (strain ATCC 17061 / DSM 2064 / JCM 8514 / BCRC 14874 / CCUG 350202 / NBRC 14942 / NCIMB 11054 / UW101) (Cytophaga johnsonae): ruvB (A5FJE5; by sequence model)
- Flavobacterium psychrophilum (strain ATCC 49511 / DSM 21280 / CIP 103535 / JIP02/86): ruvB (A6H1G3; by sequence model)
- Fowlpox virus (strain NVSL) (FPV): NPH2 (O72904)
- Foxtail mosaic virus: (P22168)
- Francisella philomiragia subsp. philomiragia (strain ATCC 25017 / CCUG 19701 / FSC 153 / O#319-036): ruvB (B0U0B6; by sequence model)
- Francisella tularensis subsp. holarctica (strain FTNF002-00 / FTA): ruvB (A7NCA9; by sequence model)
- Francisella tularensis subsp. holarctica (strain LVS): ruvB (Q2A3C8; by sequence model)
- Francisella tularensis subsp. holarctica (strain OSU18): ruvB (Q0BLU4; by sequence model)
- Francisella tularensis subsp. mediasiatica (strain FSC147): ruvB (B2SGL0; by sequence model)
- Francisella tularensis subsp. novicida (strain ATCC 15482 / CCUG 33449 / U112): ruvB (A0Q6B4; by sequence model)
- Francisella tularensis subsp. tularensis (strain FSC 198): ruvB (Q14HJ6; by sequence model)
- Francisella tularensis subsp. tularensis (strain SCHU S4 / Schu 4): ruvB (Q5NG44; by sequence model)
- Francisella tularensis subsp. tularensis (strain WY96-3418): ruvB (A4IXW0; by sequence model)
- Frankia alni (strain DSM 45986 / CECT 9034 / ACN14a): ruvB (Q0RNU6; by sequence model)
- Frankia casuarinae (strain DSM 45818 / CECT 9043 / HFP020203 / CcI3): ruvB (Q2JD94; by sequence model)
- Fucus distichus (Common rockweed) (Brown alga): (P53502; by similarity)
- Fucus vesiculosus (Bladder wrack): (Q39758; by similarity)
- Fusobacterium nucleatum subsp. nucleatum (strain ATCC 25586 / DSM 15643 / BCRC 10681 / CIP 101130 / JCM 8532 / KCTC 2640 / LMG 13131 / VPI 4355): ruvB (Q8RE97; by sequence model); rho (Q8RG42; by sequence model)
- Gaeumannomyces avenae (Oat take-all root rot fungus) (Gaeumannomyces graminis var. avenae): ACT (Q6TCF2; by similarity)
- Gemmatimonas aurantiaca (strain DSM 14586 / JCM 11422 / NBRC 100505 / T-27): rho (C1A5H8; by sequence model); ruvB (C1A611; by sequence model)
- Geobacillus kaustophilus (strain HTA426): ruvB (Q5KWR0; by sequence model); addA (Q5L263; by sequence model); cshA (Q5L3G9; by sequence model)
- Geobacillus sp. (strain WCH70): ruvB (C5D5E8; by sequence model)
- Geobacillus thermodenitrificans (strain NG80-2): addA (A4IKW7; by sequence model); ruvB (A4IRB2; by sequence model)
- Geobacter metallireducens (strain ATCC 53774 / DSM 7210 / GS-15): ruvB (Q39XN6; by sequence model)
- Geobacter sp. (strain M21): ruvB (C6E1S8; by sequence model)
- Geobacter sulfurreducens (strain ATCC 51573 / DSM 12127 / PCA): ruvB (P61532; by sequence model)
- Geotalea daltonii (strain DSM 22248 / JCM 15807 / FRC-32) (Geobacter daltonii): ruvB (B9LZC4; by sequence model)
- Geotalea uraniireducens (strain Rf4) (Geobacter uraniireducens): ruvB (A5G9Y2; by sequence model)
- Getah virus (GETV): (Q5Y389; by similarity)
- Giardia intestinalis (Giardia lamblia): (P51775; by similarity)
- Gibberella zeae (strain ATCC MYA-4620 / CBS 123657 / FGSC 9075 / NRRL 31084 / PH-1) (Wheat head blight fungus) (Fusarium graminearum): SPB4 (Q4HVW2; by similarity); DHH1 (Q4HW67); DBP5 (Q4HY71); DBP10 (Q4HZ42); DBP7 (Q4HZ68); DBP8 (Q4I662); PRP28 (Q4I7F9); DED1 (Q4I7K4); DRS1 (Q4I830); RVB2 (Q4I948); FAL1 (Q4IAA0); SWR1 (Q4IAK7; by similarity); DBP4 (Q4IAS1); MAK5 (Q4IBS2); RVB1 (Q4ICA8); HAS1 (Q4IEK8); DBP2 (Q4IF76); RRP3 (Q4IFI0; by similarity); DBP9 (Q4IJ56); RAD5 (Q4IJ84; physiological direction left-to-right; by similarity); DBP3 (Q4IJH1); INO80 (Q4IL82; by similarity); PRP5 (Q4IP34); ROK1 (Q4IPI1)
- Gillisella ampelina (strain ATCC BAA-846 / DSM 112012 / S4) (Agrobacterium vitis): ruvB (B9JRX1; by sequence model)
- Gloeobacter kilaueensis (strain ATCC BAA-2537 / CCAP 1431/1 / ULC 316 / JS1): mcdA (U5QDF4; by similarity)
- Gloeobacter violaceus (strain ATCC 29082 / PCC 7421): ruvB (Q7NGP9; by sequence model)
- Gluconobacter oxydans (strain 621H) (Gluconobacter suboxydans): ruvB (Q5FQC4; by sequence model)
- Glycine max (Soybean) (Glycine hispida): SAC3 (P02580; by similarity); SAC1 (P02581; by similarity)
- Gonapodya prolifera (strain JEL478) (Monoblepharis prolifera): TEF3 (A0A139AVY4; by similarity)
- Goose circovirus (GoCV): rep (Q91EK3)
- Gorilla gorilla gorilla (Western lowland gorilla): CFTR (Q2IBF6; physiological direction left-to-right; by similarity)
- Gossypium hirsutum (Upland cotton) (Gossypium mexicanum): (O81221; by similarity)
- Granulibacter bethesdensis (strain ATCC BAA-1260 / CGDNIH1): ruvB (Q0BT53; by sequence model)
- Grapevine leafroll-associated virus 3 (isolate United States/NY1) (GLRaV-3) (Grapevine leafroll-associated closterovirus (isolate 109)): 1a (O71188); 1a-1b (O71189)
- Grapevine virus A (isolate Is 151) (GVA): ORF1 (Q67704)
- Guillardia theta (Cryptophyte) (Cryptomonas phi): dnaB (O78411; by similarity)
- Haemophilus ducreyi (strain 35000HP / ATCC 700724): ruvB (Q7VKV5; by sequence model)
- Haemophilus influenzae (strain 86-028NP): ruvB (Q4QNM6; by sequence model)
- Haemophilus influenzae (strain ATCC 51907 / DSM 11121 / KW20 / Rd): recG (P43809; by similarity); deaD (P44586; by sequence model); rho (P44619; by sequence model); ruvB (P44631; by sequence model); priA (P44647; by sequence model); yoaA (P44680; by similarity); srmB (P44701; by sequence model); rep (P44804; by sequence model); rhlB (P44922; by sequence model); hrpA (P45018); ettA (P45127; by sequence model); mfd (P45128; by sequence model); recB (P45157; by sequence model); recD (P45158; by sequence model); uup-B (P45167; by similarity); dnaB (P45256; by similarity); recQ (P71359; by similarity); HI_0290 (P77868); uvrD (Q02322; curator inference; PMID:25059658); uup (Q57242; by sequence model)
- Haemophilus influenzae (strain PittEE): ruvB (A5UAH8; by sequence model); rhlB (A5UDI1; by sequence model)
- Haemophilus influenzae (strain PittGG): rhlB (A5UI36; by sequence model)
- Hahella chejuensis (strain KCTC 2396): ruvB (Q2SCL3; by sequence model)
- Halalkalibacterium halodurans (strain ATCC BAA-125 / DSM 18197 / FERM 7344 / JCM 9153 / C-125) (Bacillus halodurans): soj (Q9K5N0; by similarity); ruvB (Q9KDI8; by sequence model)
- Haloarcula marismortui (strain ATCC 43049 / DSM 3752 / JCM 8966 / VKM B-1809) (Halobacterium marismortui): hel308 (Q5UYM9; by sequence model); rad25 (Q5V5F7; by sequence model)
- Halobacterium salinarum (strain ATCC 29341 / DSM 671 / R1): OE_2506R (B0R4Q3; by sequence model); hel308 (B0R7Q2; by sequence model)
- Halobacterium salinarum (strain ATCC 700922 / JCM 11081 / NRC-1) (Halobacterium halobium): gvpN2 (Q9HHS9; by similarity); gvpN11 (Q9HI16; by similarity); hel308 (Q9HMV6; by sequence model); pan2 (Q9HNP9; physiological direction left-to-right; by sequence model); rad25 (Q9HPZ2; by sequence model); VNG_1031C (Q9HQS1; by sequence model); pan1 (Q9HRW6; physiological direction left-to-right; by sequence model)
- Halocynthia roretzi (Sea squirt) (Cynthia roretzi): MA2 (P27130; by similarity); MA1A (P53460; by similarity); CA1 (P53461; by similarity)
- Haloferax mediterranei (strain ATCC 33500 / DSM 1411 / JCM 8866 / NBRC 14739 / NCIMB 2177 / R-4) (Halobacterium mediterranei): gvpN (Q02239; by similarity)
- Halorhodospira halophila (strain DSM 244 / SL1) (Ectothiorhodospira halophila (strain DSM 244 / SL1)): ruvB (A1WZ65; by sequence model)
- Halothiobacillus neapolitanus (strain ATCC 23641 / DSM 15147 / CIP 104769 / NCIMB 8539 / c2) (Thiobacillus neapolitanus): mcdA (D0KZ82; by similarity)
- Hamiltonella defensa subsp. Acyrthosiphon pisum (strain 5AT): ruvB (C4K7I4; by sequence model); rhlB (C4K8M8; by sequence model)
- Hamster parvovirus H1: NS1 (P03133; by similarity)
- Hamster polyomavirus (HaPyV) (Mesocricetus auratus polyomavirus 1): (P03075; by similarity)
- Hapsidospora chrysogena (Acremonium chrysogenum): ACT (Q9UVW9; by similarity)
- Helicobacter acinonychis (strain Sheeba): ruvB (Q17WP7; by sequence model)
- Helicobacter hepaticus (strain ATCC 51449 / 3B1): ruvB (Q7VIU8; by sequence model)
- Helicobacter pylori (strain B128): rhpA (B9XXL6)
- Helicobacter pylori (strain DSM 105292 / G27): ruvB (B5ZAF5; by sequence model)
- Helicobacter pylori (strain HPAG1): ruvB (Q1CUB7; by sequence model)
- Helicobacter pylori (strain J99 / ATCC 700824) (Campylobacter pylori J99): mfd (Q9ZJ57; by sequence model); recG (Q9ZJA1; by similarity); dnaB (Q9ZJM5; by similarity); priA (Q9ZKE4; by sequence model); rho (Q9ZLS9; by sequence model); ruvB (Q9ZM57; by sequence model)
- Helicobacter pylori (strain P12): ruvB (B6JKW4; by sequence model)
- Helicobacter pylori (strain Shi470): ruvB (B2USM3; by sequence model)
- Helicoverpa armigera (Cotton bollworm) (Heliothis armigera): actA3b (P84184; by similarity); actA3a (Q25010; by similarity)
- Helicoverpa armigera stunt virus (HaSV): (Q67724)
- Heliobacterium modesticaldum (strain ATCC 51547 / Ice1): addA (B0TDI0; by sequence model); ruvB (B0TF70; by sequence model)
- Heliocidaris erythrogramma (Sea urchin): (P53463; by similarity); (P69002; by similarity)
- Heliocidaris tuberculata (Sea urchin): (P53464; by similarity); (P69003; by similarity)
- Heliothis virescens ascovirus 3e (HvAV-3e): ORF15 (A4KX71)
- Hepatitis C virus genotype 1a (isolate 1) (HCV): (P26664; by similarity)
- Hepatitis C virus genotype 1b (isolate BK) (HCV): (P26663; by similarity)
- Hepatitis C virus genotype 1b (isolate HC-J1) (HCV): (Q03463; by similarity)
- Hepatitis C virus genotype 1b (isolate HC-JT) (HCV): (Q00269; by similarity)
- Hepatitis C virus genotype 1b (isolate HCR6) (HCV): (Q913V3; by similarity)
- Hepatitis C virus genotype 1b (isolate Taiwan) (HCV): (P29846; by similarity)
- Hepatitis C virus genotype 1b (strain HC-J4) (HCV): (O92972; by similarity)
- Hepatitis C virus genotype 1c (isolate HC-G9) (HCV): (Q81754; by similarity)
- Hepatitis C virus genotype 1c (isolate India) (HCV): (Q913D4; by similarity)
- Hepatitis C virus genotype 2a (isolate HC-J6) (HCV): (P26660; by similarity)
- Hepatitis C virus genotype 2b (isolate HC-J8) (HCV): (P26661; by similarity)
- Hepatitis C virus genotype 2b (isolate JPUT971017) (HCV): (Q9DHD6; by similarity)
- Hepatitis C virus genotype 2c (isolate BEBE1) (HCV): (Q68749; by similarity)
- Hepatitis C virus genotype 2k (isolate VAT96) (HCV): (Q9QAX1; by similarity)
- Hepatitis C virus genotype 3a (isolate NZL1) (HCV): (Q81258; by similarity)
- Hepatitis C virus genotype 3a (isolate k3a) (HCV): (Q81495; by similarity)
- Hepatitis C virus genotype 3b (isolate Tr-Kj) (HCV): (Q81487; by similarity)
- Hepatitis C virus genotype 3k (isolate JK049) (HCV): (Q68801; by similarity)
- Hepatitis C virus genotype 4a (isolate ED43) (HCV): (O39929; by similarity)
- Hepatitis C virus genotype 5a (isolate EUH1480) (HCV): (O39928; by similarity)
- Hepatitis C virus genotype 5a (isolate SA13) (HCV): (O91936; by similarity)
- Hepatitis C virus genotype 6a (isolate 6a33) (HCV): (Q5I2N3; by similarity)
- Hepatitis C virus genotype 6a (isolate EUHK2) (HCV): (O39927; by similarity)
- Hepatitis C virus genotype 6b (isolate Th580) (HCV): (O92529; by similarity)
- Hepatitis C virus genotype 6d (isolate VN235) (HCV): (O92530; by similarity)
- Hepatitis C virus genotype 6g (isolate JK046) (HCV): (Q68798; by similarity)
- Hepatitis C virus genotype 6h (isolate VN004) (HCV): (O92532; by similarity)
- Hepatitis C virus genotype 6k (isolate VN405) (HCV): (O92531; by similarity)
- Hepatitis C virus genotype 7a (isolate QC69) (HCV): (A8QPD9; by similarity)
- Herminiimonas arsenicoxydans: ruvB (A4G1U9; by sequence model)
- Histophilus somni (strain 129Pt) (Haemophilus somnus): ruvB (Q0I1M3; by sequence model); rhlB (Q0I1X0; by sequence model)
- Histophilus somni (strain 2336) (Haemophilus somnus): rhlB (B0UUZ9; by sequence model); ruvB (B0UVK4; by sequence model)
- Histoplasma mississippiense (Darling's disease fungus): RRP3 (A6QRQ7; by similarity); FAL1 (A6QSQ0); DBP10 (A6QUM7); DBP3 (A6QXC1); DBP9 (A6R2L6); DED1 (A6R3L3); TIF1 (A6R3R5); SUB2 (A6R603); SPB4 (A6R918; by similarity); MAK5 (A6R9U4); DBP5 (A6RC50); MRH4 (A6RCJ9); DBP2 (A6RGE3)
- Human associated cyclovirus 1 (isolate Homo sapiens/Pakistan/PK5510/2007) (HuCyV-1) (Cyclovirus PK5510): Rep (D4N3P2)
- Human bocavirus 2 (HBoV2) (Human bocavirus type 2): NS1 (B9UYK5; by similarity)
- Human bocavirus 3 (HBoV3) (Adelavirus W471): NS1 (C5IY48; by similarity)
- Human bocavirus 4 (HBoV4) (Human bocavirus type 4): NS1 (C5IY43; by similarity)
- Human coronavirus 229E (HCoV-229E): rep (P0C6X1)
- Human coronavirus HKU1 (isolate N1) (HCoV-HKU1): rep (P0C6X2)
- Human coronavirus HKU1 (isolate N2) (HCoV-HKU1): rep (P0C6X3)
- Human coronavirus HKU1 (isolate N5) (HCoV-HKU1): rep (P0C6X4)
- Human coronavirus NL63 (HCoV-NL63): rep (P0C6X5)
- Human coronavirus OC43 (HCoV-OC43): rep (P0C6X6)
- Human hepegivirus 1 (HHPgV-1) (Human pegivirus 2): (A0A0M4NCP8; by similarity)
- Human klassevirus 1 (HKV-1): (C6KEF6; by similarity)
- Human papillomavirus 11: E1 (P04014; by sequence model)
- Human papillomavirus 12: E1 (Q05134; by sequence model)
- Human papillomavirus 13: E1 (Q02261; by sequence model)
- Human papillomavirus 14: E1 (P36721; by sequence model)
- Human papillomavirus 15: E1 (Q05135; by sequence model)
- Human papillomavirus 17: E1 (Q02512; by sequence model)
- Human papillomavirus 19: E1 (Q02048; by sequence model)
- Human papillomavirus 20: E1 (P50758; by sequence model)
- Human papillomavirus 21: E1 (P50759; by sequence model)
- Human papillomavirus 22: E1 (P50760; by sequence model)
- Human papillomavirus 23: E1 (P50761; by sequence model)
- Human papillomavirus 24: E1 (P50762; by sequence model)
- Human papillomavirus 25: E1 (Q02049; by sequence model)
- Human papillomavirus 27: E1 (P36723; by sequence model)
- Human papillomavirus 28: E1 (P50763; by sequence model)
- Human papillomavirus 29: E1 (P50764; by sequence model)
- Human papillomavirus 3: E1 (P36719; by sequence model)
- Human papillomavirus 30: E1 (Q05112; by sequence model)
- Human papillomavirus 31: E1 (P17382; by sequence model)
- Human papillomavirus 33: E1 (P06421; by sequence model)
- Human papillomavirus 35: E1 (P27220; by sequence model)
- Human papillomavirus 36: E1 (P50808; by sequence model)
- Human papillomavirus 37: E1 (Q80902; by sequence model)
- Human papillomavirus 38: E1 (Q80909; by sequence model)
- Human papillomavirus 39: E1 (P24829; by sequence model)
- Human papillomavirus 4: E1 (Q07846; by sequence model)
- Human papillomavirus 40: E1 (P36727; by sequence model)
- Human papillomavirus 42: E1 (P27221; by sequence model)
- Human papillomavirus 44: E1 (Q80915; by sequence model)
- Human papillomavirus 45: E1 (P36728; by sequence model)
- Human papillomavirus 47: E1 (P22419; by sequence model)
- Human papillomavirus 5: E1 (P06920; by sequence model)
- Human papillomavirus 51: E1 (P26544; by sequence model)
- Human papillomavirus 52: E1 (P36730; by sequence model)
- Human papillomavirus 57: E1 (P22153; by sequence model)
- Human papillomavirus 58: E1 (P26543; by sequence model)
- Human papillomavirus 59: E1 (Q81966; by sequence model)
- Human papillomavirus 65: E1 (Q07848; by sequence model)
- Human papillomavirus 66: E1 (Q80957; by sequence model)
- Human papillomavirus 69: E1 (Q9JH49; by sequence model)
- Human papillomavirus 7: E1 (Q05133; by sequence model)
- Human papillomavirus 72: E1 (Q81999; by sequence model)
- Human papillomavirus 73: E1 (Q82007; by sequence model)
- Human papillomavirus 9: E1 (Q05111; by sequence model)
- Human papillomavirus type 1 (Human papillomavirus type 1a): E1 (P03111; by sequence model)
- Human papillomavirus type 10: E1 (P36720; by sequence model)
- Human papillomavirus type 16: E1 (P03114; by sequence model)
- Human papillomavirus type 18: E1 (P06789; by sequence model)
- Human papillomavirus type 26: E1 (P36722; by sequence model)
- Human papillomavirus type 2a: E1 (P25481; by sequence model)
- Human papillomavirus type 32: E1 (P36724; by sequence model)
- Human papillomavirus type 34: E1 (P36725; by sequence model)
- Human papillomavirus type 41: E1 (P27551; by sequence model)
- Human papillomavirus type 48: E1 (Q80922; by sequence model)
- Human papillomavirus type 49: E1 (P36729; by sequence model)
- Human papillomavirus type 53: E1 (Q02513; by similarity)
- Human papillomavirus type 54: E1 (Q81020; by sequence model)
- Human papillomavirus type 5b: E1 (P26542; by sequence model)
- Human papillomavirus type 60: E1 (Q80943; by sequence model)
- Human papillomavirus type 61: E1 (Q80950; by sequence model)
- Human papillomavirus type 63: E1 (Q07847; by sequence model)
- Human papillomavirus type 6a: E1 (Q84293; by sequence model)
- Human papillomavirus type 70: E1 (P50765; by sequence model)
- Human papillomavirus type 8: E1 (P06420; by sequence model)
- Human papillomavirus type RTRX7: E1 (O40619; by sequence model)
- Human parvovirus B19 (isolate AU) (HPV B19): NS1 (P07298; by similarity)
- Human pegivirus 1 (HPgV-1) (Hepatitis GB virus C): (Q69431; by similarity)
- Hydra vulgaris (Hydra) (Hydra attenuata): (P17126; by similarity)
- Hydrogenovibrio crunogenus (strain DSM 25203 / XCL-2) (Thiomicrospira crunogena): ruvB (Q31H83; by sequence model)
- Hyphomonas neptunium (strain ATCC 15444): ruvB (Q0C5W2; by sequence model)
- Ictidomys tridecemlineatus (Thirteen-lined ground squirrel) (Spermophilus tridecemlineatus): HSPA5 (Q3S4T7; by similarity)
- Idiomarina loihiensis (strain ATCC BAA-735 / DSM 15497 / L2-TR): rhlB (Q5QYF8; by sequence model); ruvB (Q5QYU5; by sequence model)
- Ilheus virus (ILHV): (Q32ZD7; by similarity)
- Indian citrus ringspot virus (isolate Kinnow mandarin/India/K1/1996) (ICRSV): ORF1 (Q918W3)
- JC polyomavirus (JCPyV) (JCV): (P03072; by similarity)
- Jannaschia sp. (strain CCS1): ruvB (Q28TS9; by sequence model)
- Janthinobacterium sp. (strain Marseille) (Minibacterium massiliensis): ruvB (A6SUQ4; by sequence model)
- Japanese encephalitis virus (strain Jaoars982) (JEV): (P32886; by similarity)
- Japanese encephalitis virus (strain M28) (JEV): (G3FEX6; by similarity)
- Japanese encephalitis virus (strain Nakayama) (JEV): (P14403; by similarity)
- Japanese encephalitis virus (strain SA(v)) (JEV): (P19110; by similarity)
- Junonia coenia densovirus (isolate pBRJ/1990) (JcDNV): NS1 (Q90054; by similarity)
- KI polyomavirus (isolate Stockholm 350) (KIPyV): (P0DOI5; by similarity)
- KI polyomavirus (isolate Stockholm 380) (KIPyV): (P0DOI7; by similarity)
- KI polyomavirus (isolate Stockholm 60) (KIPyV): (P0DOI6; by similarity)
- Karelsulcia muelleri (strain SMDSEM) (Sulcia muelleri): rho (C7LJY3; by sequence model)
- Klebsiella pneumoniae: deaD (P33906; by sequence model)
- Klebsiella variicola (strain 342) (Klebsiella pneumoniae): ruvB (B5XQ05; by sequence model); rhlB (B5XYY9; by sequence model)
- Kluyveromyces marxianus (Yeast) (Candida kefyr): SSB1 (P41770; by similarity)
- Komagataella pastoris (Yeast) (Pichia pastoris): PEX6 (P33289; physiological direction left-to-right; by similarity); PEX1 (P46463; physiological direction left-to-right; by similarity)
- Komagataella phaffii (strain GS115 / ATCC 20864) (Yeast) (Pichia pastoris): PEX6 (C4QXI8; physiological direction left-to-right; by similarity); PEX1 (C4R6C2; physiological direction left-to-right; by similarity); ACT1 (Q9P4D1; by similarity)
- Koribacter versatilis (strain Ellin345): ruvB (Q1IHV6; by sequence model)
- Kosmotoga olearia (strain ATCC BAA-1733 / DSM 21960 / TBF 19.5.1): ruvB (C5CIU4; by sequence model)
- Kyasanur forest disease virus (KFDV): (D7RF80; by similarity)
- Lachnoclostridium phytofermentans (strain ATCC 700394 / DSM 18823 / ISDg) (Clostridium phytofermentans): ruvB (A9KP49; by sequence model); addA (A9KTE6; by sequence model)
- Lactate dehydrogenase elevating virus (strain C) (LDV): rep (Q06502)
- Lactate dehydrogenase elevating virus (strain Plagemann) (LDV): rep (Q83017)
- Lacticaseibacillus casei (strain BL23) (Lactobacillus casei): ruvB (B3WC56; by sequence model); addA (B3WEJ1; by sequence model)
- Lacticaseibacillus paracasei (strain ATCC 334 / BCRC 17002 / CCUG 31169 / CIP 107868 / KCTC 3260 / NRRL B-441) (Lactobacillus paracasei): addA (Q038V7; by sequence model); ruvB (Q03B17; by sequence model)
- Lactiplantibacillus plantarum (strain ATCC BAA-793 / NCIMB 8826 / WCFS1) (Lactobacillus plantarum): addA (Q88U41; by sequence model); ruvB (Q88V03; by sequence model)
- Lactobacillus acidophilus (strain ATCC 700396 / NCK56 / N2 / NCFM): addA (Q5FJX0; by sequence model); ruvB (Q5FLX2; by sequence model)
- Lactobacillus delbrueckii subsp. bulgaricus (strain ATCC 11842 / DSM 20081 / BCRC 10696 / JCM 1002 / NBRC 13953 / NCIMB 11778 / NCTC 12712 / WDCM 00102 / Lb 14): ruvB (Q1G941; by sequence model); addA (Q1GAA9; by sequence model)
- Lactobacillus delbrueckii subsp. bulgaricus (strain ATCC BAA-365 / Lb-18): ruvB (Q048Y7; by sequence model); addA (Q04AN7; by sequence model)
- Lactobacillus gasseri (strain ATCC 33323 / DSM 20243 / BCRC 14619 / CIP 102991 / JCM 1131 / KCTC 3163 / NCIMB 11718 / NCTC 13722 / AM63): addA (Q043G6; by sequence model); ruvB (Q045Q2; by sequence model)
- Lactobacillus helveticus (strain DPC 4571): ruvB (A8YTI2; by sequence model); addA (A8YVK0; by sequence model)
- Lactobacillus johnsonii (strain CNCM I-12250 / La1 / NCC 533): ruvB (P61533; by sequence model); addA (Q74JA6; by sequence model)
- Lactococcus lactis subsp. cremoris (strain MG1363): rexA (A2RH77; by sequence model); ruvB (A2RP06; by sequence model)
- Lactococcus lactis subsp. cremoris (strain SK11): ruvB (Q02VS7; by sequence model); addA (Q033I1; by sequence model)
- Lactococcus lactis subsp. lactis (strain IL1403) (Streptococcus lactis): ruvB (Q9CDL3; by sequence model); addA (Q9CJI9; by sequence model)
- Langat virus (strain TP21): (P29837; by similarity)
- Laribacter hongkongensis (strain HLHK9): ruvB (C1D9W9; by sequence model)
- Latilactobacillus sakei subsp. sakei (strain 23K) (Lactobacillus sakei subsp. sakei): addA (Q38X69); ruvB (Q38YQ9; by sequence model)
- Lawsonia intracellularis (strain PHE/MN1-00): ruvB (Q1MP36; by sequence model)
- Legionella pneumophila (strain Corby): ruvB (A5IC73; by sequence model)
- Legionella pneumophila (strain Lens): ruvB (Q5WWK4; by sequence model)
- Legionella pneumophila (strain Paris): ruvB (Q5X4Y6; by sequence model)
- Legionella pneumophila subsp. pneumophila (strain Philadelphia 1 / ATCC 33152 / DSM 7513): ruvB (Q5ZV64; by sequence model)
- Leifsonia xyli subsp. xyli (strain CTCB07): dnaB (Q6ABX1; by similarity); ruvB (Q6AFB4; by sequence model)
- Leishmania braziliensis: LbrM01_V2.0740 (Q25225)
- Leishmania infantum: LinJ01.0780 (A4HRK0)
- Leishmania major: LmjF.01.0770 (O62591); (P45520; by similarity)
- Leptospira borgpetersenii serovar Hardjo-bovis (strain JB197): ruvB (Q04UI9; by sequence model)
- Leptospira borgpetersenii serovar Hardjo-bovis (strain L550): ruvB (Q04YY5; by sequence model)
- Leptospira interrogans serogroup Icterohaemorrhagiae serovar Lai (strain 56601): ruvB (Q8F7Y2; by sequence model)
- Leptospira interrogans serogroup Icterohaemorrhagiae serovar copenhageni (strain Fiocruz L1-130): ruvB (P61534; by sequence model)
- Leptothrix cholodnii (strain ATCC 51168 / LMG 8142 / SP-6) (Leptothrix discophora (strain SP-6)): ruvB (B1Y8E2; by sequence model)
- Lettuce infectious yellows virus (isolate United States/92) (LIYV): ORF1a (Q83044); (Q83045)
- Leuconostoc citreum: pcrA (Q9S3Q0)
- Leuconostoc citreum (strain KM20): addA (B1MZM2; by sequence model)
- Leuconostoc mesenteroides subsp. mesenteroides (strain ATCC 8293 / DSM 20343 / BCRC 11652 / CCM 1803 / JCM 6124 / NCDO 523 / NBRC 100496 / NCIMB 8023 / NCTC 12954 / NRRL B-1118 / 37Y): addA (Q03W49; by sequence model); ruvB (Q03YJ6; by sequence model)
- Levilactobacillus brevis (strain ATCC 367 / BCRC 12310 / CIP 105137 / JCM 1170 / LMG 11437 / NCIMB 947 / NCTC 947) (Lactobacillus brevis): addA (Q03NA7; by sequence model); ruvB (Q03R36; by sequence model)
- Ligilactobacillus salivarius (strain UCC118) (Lactobacillus salivarius): addA (Q1WRS0; by sequence model); ruvB (Q1WT18; by sequence model)
- Lily symptomless virus (LSV): (P27328)
- Lily virus X: (P27327)
- Limosilactobacillus fermentum (strain NBRC 3956 / LMG 18251) (Lactobacillus fermentum): addA (B2GEY4; by sequence model)
- Limosilactobacillus reuteri (Lactobacillus reuteri): cshA (Q9Z6C9; by sequence model)
- Limosilactobacillus reuteri (strain DSM 20016) (Lactobacillus reuteri): addA (A5VHK2; by sequence model); ruvB (A5VIX2; by sequence model)
- Limosilactobacillus reuteri subsp. reuteri (strain JCM 1112) (Lactobacillus reuteri): addA (B2G532; by sequence model); ruvB (B2G6E8; by sequence model)
- Limulus polyphemus (Atlantic horseshoe crab): (P41339; by similarity); (P41340; by similarity); (P41341; by similarity)
- Listeria innocua serovar 6a (strain ATCC BAA-680 / CLIP 11262): addA (Q929A9; by sequence model); ruvB (Q92BI2; by sequence model)
- Listeria monocytogenes serotype 4a (strain HCC23): addA (B8DF44; by sequence model); ruvB (B8DHL6; by sequence model)
- Listeria monocytogenes serotype 4b (strain CLIP80459): ruvB (C1KVH9; by sequence model)
- Listeria monocytogenes serotype 4b (strain F2365): addA (Q71X99; by sequence model); ruvB (Q71ZD8; by sequence model)
- Listeria monocytogenes serovar 1/2a (strain ATCC BAA-679 / EGD-e): addA (Q8Y511; by sequence model); ruvB (Q8Y6Z8; by sequence model); cshB (Q8Y755; by sequence model); dbpA (Q8Y7M8; by sequence model); cshA (Q8Y8N0; by sequence model)
- Listeria welshimeri serovar 6b (strain ATCC 35897 / DSM 20650 / CCUG 15529 / CIP 8149 / NCTC 11857 / SLCC 5334 / V8): ruvB (A0AIY1; by sequence model); addA (A0AL18; by sequence model)
- Lodderomyces elongisporus (strain ATCC 11503 / CBS 2605 / JCM 1781 / NBRC 1676 / NRRL YB-4239) (Yeast) (Saccharomyces elongisporus): DBP2 (A5DS77); MSS116 (A5DTK7); PRP28 (A5DU73); MAK5 (A5DUB2); CHL1 (A5DUW8; by similarity); TIF1 (A5DVM3); FAL1 (A5DWJ1); DRS1 (A5DY34); DED1 (A5DZE6); DBP10 (A5DZT7); DBP5 (A5DZX2); PRP5 (A5E058); DBP8 (A5E0U9); INO80 (A5E0W5; by similarity); ROK1 (A5E1N2); DBP3 (A5E1W4); SPB4 (A5E2I8; by similarity); HAS1 (A5E2Z9); DBP4 (A5E3K3); SUB2 (A5E3W5); DBP9 (A5E572); MRH4 (A5E5F7); RRP3 (A5E6W6; by similarity); DBP6 (A5E726)
- Lolium latent virus (isolate Lolium/USA/US1/-) (LoLV): ORF1 (B1PS76)
- Louping ill virus (LIV): (P22338; by similarity)
- Louping ill virus (isolate Grouses/Scotland/K/1980) (LIV): (P35765; by similarity)
- Loxodonta africana (African elephant): CFTR (Q108U0; physiological direction left-to-right; by similarity)
- Lumbricus rubellus (Humus earthworm): (P91754; by similarity)
- Lumbricus terrestris (Common earthworm): ACT2 (P92176; by similarity); ACT1 (P92182; by similarity)
- Lysinibacillus sphaericus (strain C3-41): addA (B1HN90; by sequence model)
- Lytechinus pictus (Painted sea urchin): (P53465; by similarity); (P53466; by similarity); (Q25379; by similarity); (Q25380; by similarity); (Q25381; by similarity)
- Macaca fascicularis (Crab-eating macaque) (Cynomolgus monkey): EIF4A3 (Q4R3Q1; by similarity); HSP90AA1 (Q4R4P1; by similarity); DDX28 (Q4R4T6); EIF4A2 (Q4R4Y9); HSP90B1 (Q4R520; physiological direction left-to-right; by similarity); ACTB (Q4R561; by similarity); TCP1 (Q4R5G2; by similarity); CCT8 (Q4R5J0; by similarity); DDX4 (Q4R5S7; by similarity); KIF3A (Q4R628; by similarity); CCT2 (Q4R6F8; by similarity); DDX5 (Q4R6M5); CCT5 (Q4R6V2; by similarity); DDX1 (Q4R7L5; physiological direction left-to-right; by similarity); EIF4A1 (Q4R8K5); CCT3 (Q4R963; by similarity); ERCC3 (Q60HG1; by similarity); TOR1A (Q60HG2); CFTR (Q7JII8; physiological direction left-to-right; by similarity)
- Macaca fuscata fuscata (Japanese macaque): CFTR (Q7JII7; physiological direction left-to-right; by similarity)
- Macaca mulata papillomavirus 1 (Rhpv 1) (Rhesus papillomavirus type 1): E1 (P22154; by sequence model)
- Macaca mulatta (Rhesus macaque): NLRP3 (B0FPE9; physiological direction left-to-right; by similarity); CFTR (Q00553; physiological direction left-to-right; by similarity); DDX39B (Q5TM17; by similarity)
- Macaca nemestrina (Pig-tailed macaque): CFTR (Q9TUQ2; physiological direction left-to-right; by similarity)
- Macrococcoides caseolyticum (strain JCSC5402) (Macrococcus caseolyticus): ruvB (B9E718; by sequence model)
- Magallana gigas (Pacific oyster) (Crassostrea gigas): (O17320; by similarity)
- Magnetococcus marinus (strain ATCC BAA-1437 / JCM 17883 / MC-1): ruvB (A0L4V5; by sequence model)
- Manduca sexta (Tobacco hawkmoth) (Tobacco hornworm): (P49871; by similarity)
- Mannheimia succiniciproducens (strain KCTC 0769BP / MBEL55E): rhlB (Q65RG7; by sequence model); ruvB (Q65UP0; by sequence model)
- Maricaulis maris (strain MCS10) (Caulobacter maris): ruvB (Q0ALX9; by sequence model)
- Marinobacter nauticus (strain ATCC 700491 / DSM 11845 / VT8) (Marinobacter aquaeolei): ruvB (A1U1B9; by sequence model)
- Marinomonas sp. (strain MWYL1): ruvB (A6VXD3; by sequence model)
- Mastomys natalensis papillomavirus (isolate African multimammate rat) (MnPV): E1 (Q84356; by sequence model)
- Mayetiola destructor (Hessian fly): (O16808; by similarity)
- Melanoplus sanguinipes entomopoxvirus (MsEPV): NPH2 (Q9YW06)
- Mengo encephalomyocarditis virus: (P12296; curator inference)
- Merkel cell polyomavirus (MCPyV): (D6QWE7; by similarity)
- Mesocentrotus franciscanus (Giant red sea urchin) (Strongylocentrotus franciscanus): (P10990; by similarity); (P69004; by similarity)
- Mesocricetus auratus (Golden hamster): HSPA5 (P07823; by similarity); HSP90B1 (P08712; physiological direction left-to-right; by similarity); TCP1 (P86208; by similarity); HSPA9 (P86233; physiological direction left-to-right; by similarity); CCT2 (P86245; by similarity); IGHMBP2 (Q60560; by similarity); ACTB (Q711N9; by similarity)
- Mesomycoplasma hyopneumoniae (strain 232) (Mycoplasma hyopneumoniae): ruvB (Q600N3; by sequence model)
- Mesomycoplasma hyopneumoniae (strain 7448) (Mycoplasma hyopneumoniae): ruvB (Q4A7W4; by sequence model)
- Mesomycoplasma hyopneumoniae (strain J / ATCC 25934 / NCTC 10110) (Mycoplasma hyopneumoniae): ruvB (Q4A9R6; by sequence model)
- Mesorhizobium japonicum (strain LMG 29417 / CECT 9101 / MAFF 303099) (Mesorhizobium loti (strain MAFF 303099)): ruvB (Q98F76; by sequence model)
- Mesostigma viride (Green alga): (O65316; by similarity)
- Metallosphaera sedula (strain ATCC 51363 / DSM 5348 / JCM 9185 / NBRC 15509 / TH2): Msed_2172 (A4YIQ9; by sequence model)
- Methanocella arvoryzae (strain DSM 22066 / NBRC 105507 / MRE50): pan (Q0W257; physiological direction left-to-right; by sequence model); hel308 (Q0W6L1; by sequence model)
- Methanococcoides burtonii (strain DSM 6242 / NBRC 107633 / OCM 468 / ACE-M): hel308 (Q12WZ6; by sequence model)
- Methanococcus maripaludis (strain C5 / ATCC BAA-1333): pan (A4G0S4; physiological direction left-to-right; by sequence model)
- Methanococcus maripaludis (strain C6 / ATCC BAA-1332): pan (A9A916; physiological direction left-to-right; by sequence model)
- Methanococcus maripaludis (strain C7 / ATCC BAA-1331): MmarC7_0782 (A6VHC3; by sequence model); pan (A6VHR1; physiological direction left-to-right; by sequence model)
- Methanococcus maripaludis (strain DSM 14266 / JCM 13030 / NBRC 101832 / S2 / LL): pan (Q6LWR0; physiological direction left-to-right; by sequence model)
- Methanococcus vannielii (strain ATCC 35089 / DSM 1224 / JCM 13029 / OCM 148 / SB): hel308 (A6UN73; by sequence model); pan (A6UQT3; physiological direction left-to-right; by sequence model)
- Methanoculleus marisnigri (strain ATCC 35101 / DSM 1498 / JR1): pan (A3CV35; physiological direction left-to-right; by sequence model)
- Methanoregula boonei (strain DSM 21154 / JCM 14090 / 6A8): ruvB (A7I4H6; by sequence model); pan (A7I8B8; physiological direction left-to-right; by sequence model); hel308 (A7IB61; by sequence model)
- Methanosarcina acetivorans (strain ATCC 35395 / DSM 2834 / JCM 12185 / C2A): pan (Q8TI88; physiological direction left-to-right; by sequence model); MA_3730 (Q8TJQ0; by sequence model); hel308 (Q8TL39; by sequence model)
- Methanosarcina barkeri (strain Fusaro / DSM 804): hel308 (Q465R3; by sequence model); Mbar_A0258 (Q46FV0; by sequence model)
- Methanosarcina mazei (strain ATCC BAA-159 / DSM 3647 / Goe1 / Go1 / JCM 11833 / OCM 88) (Methanosarcina frisia): pan (Q8PY58; physiological direction left-to-right; by sequence model); MM_0625 (Q8PZ69; by sequence model); hel308 (Q8PZR7; by sequence model)
- Methanosphaerula palustris (strain ATCC BAA-1556 / DSM 19958 / E1-9c): pan (B8GGN4; physiological direction left-to-right; by sequence model)
- Methanospirillum hungatei JF-1 (strain ATCC 27890 / DSM 864 / NBRC 100397 / JF-1): ruvB (Q2FPZ8; by sequence model); pan (Q2FQ56; physiological direction left-to-right; by sequence model)
- Methanothermobacter marburgensis (strain ATCC BAA-927 / DSM 2133 / JCM 14651 / NBRC 100331 / OCM 82 / Marburg) (Methanobacterium thermoautotrophicum): MTBMA_c13930 (P42811; physiological direction left-to-right; by similarity)
- Methylibium petroleiphilum (strain ATCC BAA-1232 / LMG 22953 / PM1): ruvB (A2SCK0; by sequence model)
- Methylobacillus flagellatus (strain ATCC 51484 / DSM 6875 / VKM B-1610 / KT): ruvB (Q1GYS6; by sequence model)
- Methylocella silvestris (strain DSM 15510 / CIP 108128 / LMG 27833 / NCIMB 13906 / BL2): ruvB (B8EK46; by sequence model)
- Methylococcus capsulatus (strain ATCC 33009 / NCIMB 11132 / Bath): ruvB (Q609L0; by sequence model)
- Meyerozyma guilliermondii (strain ATCC 6260 / CBS 566 / DSM 6381 / JCM 1539 / NBRC 10279 / NRRL Y-324) (Yeast) (Candida guilliermondii): DBP3 (A5DAC8); DBP7 (A5DAR2); TIF1 (A5DB98); DBP5 (A5DBI5); DBP9 (A5DC85); PRP5 (A5DDF4); SUB2 (A5DDN0); FAL1 (A5DE68); MSS116 (A5DEZ5); PRP28 (A5DF03); SPB4 (A5DGM4; by similarity); HAS1 (A5DID7); DHH1 (A5DIP0); ROK1 (A5DIX5); DBP6 (A5DK47); DRS1 (A5DKW3); DBP2 (A5DL80); DBP8 (A5DLE0); DBP4 (A5DLF4); DBP10 (A5DLR3); CHL1 (A5DNW6; by similarity); MAK5 (A5DPU0); ACT1 (A5DQP9; by similarity); DED1 (A5DQS0); MRH4 (A5DR68)
- Microcebus murinus (Gray mouse lemur) (Lemur murinus): CFTR (Q2QL83; physiological direction left-to-right; by similarity)
- Micrococcus luteus (Micrococcus lysodeikticus): rho (P52154; by sequence model)
- Microcystis aeruginosa (strain NIES-843 / IAM M-2473): ruvB (B0JY77; by sequence model)
- Middle East respiratory syndrome-related coronavirus (isolate United Kingdom/H123990006/2012) (MERS-CoV) (Betacoronavirus England 1): rep (K9N7C7)
- Milk vetch dwarf C1 alphasatellite (MVDC1A): C1 (Q9Z0D5)
- Milk vetch dwarf C10 alphasatellite (MVDC10A): C10 (Q9Z034)
- Milk vetch dwarf C2 alphasatellite (MVDC2A): C2 (Q9Z0D4)
- Milk vetch dwarf C3 alphasatellite (MVDC3A): C3 (Q9Z0D3)
- Milk vetch dwarf virus (isolate N) (MDV): DNA-R (Q9IR51)
- Mink enteritis virus (strain Abashiri) (MEV): NS1 (P27438; by similarity)
- Molgula oculata (Sea squirt): (P53467; by similarity); (Q25472; by similarity)
- Molluscum contagiosum virus subtype 1 (MOCV) (MCVI): NPH2 (Q98218)
- Monkeypox virus (MPXV): OPG084 (A0A7H0DN56; by similarity)
- Monodelphis domestica (Gray short-tailed opossum): TCP1 (Q9XT06; by similarity)
- Moorella thermoacetica (strain ATCC 39073 / JCM 9320): ruvB (Q2RHT7; by sequence model); addA (Q2RL77; by sequence model)
- Mosquito cell fusing agent (CFA flavivirus): (P33515)
- Muntiacus muntjak (Barking deer) (Indian muntjac): CFTR (Q09YJ4; physiological direction left-to-right; by similarity)
- Muntiacus reevesi (Reeves' muntjac) (Cervus reevesi): CFTR (Q07DW5; physiological direction left-to-right; by similarity)
- Murine coronavirus (strain 2) (MHV-2) (Murine hepatitis virus): rep (P0C6X8)
- Murine coronavirus (strain A59) (MHV-A59) (Murine hepatitis virus): rep (P0C6X9)
- Murine coronavirus (strain JHM) (MHV-JHM) (Murine hepatitis virus): rep (P0C6Y0)
- Murine minute virus (strain MVMi) (MVM) (Murine parvovirus): NS1 (P07300; by similarity)
- Murine polyomavirus (strain A2) (MPyV): (P03073; by similarity)
- Murine polyomavirus (strain A3) (MPyV): (P0DOJ5; by similarity)
- Murine polyomavirus (strain BG) (MPyV): (P0DOJ4; by similarity)
- Murine polyomavirus (strain Crawford small-plaque) (MPyV): (P12905; by similarity)
- Murine polyomavirus (strain Kilham) (MPyV) (Murine pneumotropic virus): (P24597; by similarity)
- Mus musculus polyomavirus 1 (MPyV): (P0DOJ6; by similarity)

Enzyme classification: EC 3.6.4.10, non-chaperonin molecular chaperone ATPase; EC 3.6.4.12, DNA helicase; EC 3.6.4.13, RNA helicase; EC 3.6.4.6, vesicle-fusing ATPase; EC 3.6.4.7, peroxisome-assembly ATPase; EC 5.6.2.3, DNA 5'-3' helicase; EC 5.6.2.4, DNA 3'-5' helicase; EC 5.6.2.5, RNA 5'-3' helicase; EC 5.6.2.6, RNA 3'-5' helicase
Gene Ontology function: GO:0016887 ATP hydrolysis activity
Cross-references: EcoCyc ATPASE-RXN; MetaCyc ATPASE-RXN; KEGG R00086
Comment: Possibly: RHEA:13065 part of RHEA:20988
Rhea entry RHEA:13065. (part 5 of 7)
